chrodrimanin A (cpd39103) in ModelSEED biochemistry

formula C25H30O7, charge 0; SMILES C[C@H]1OC(=O)c2c(O)cc3c(c2[C@H]1O)C[C@H]1[C@@]2(C)C=CC(=O)C(C)(C)[C@@H]2C[C@H](O)[C@]1(C)O3; InChIKey KCLJXKIILUZVBN-WREWNJFMSA-N

ChEBI 156418

Formed in:
- O2 + 2-Oxoglutarate + chrodrimanin E => CO2 + Succinate + chrodrimanin A (rxn55838)
- NADPH + O2 + H+ + chrodrimanin T => H2O + NADP + chrodrimanin A (rxn55842)
Consumed in:
- Acetyl-CoA + chrodrimanin A <=> CoA + chrodrimanin B (rxn55839)